Lacosamide Action Pathway (SMP0126276)

Organism: Homo sapiens
Category: Drug Action

Summary
Lacosamide is an antiepileptic drug used to treat partial onset seizures in adults. It can be found under the brand name Vimpat. Lacosamide is a functionalized amino acid that has activity in the maximal electroshock seizure test, and is indicated for the adjunctive treatment of partial-onset seizures and diabetic neuropathic pain. Recent studies indicate that Lacosamide only affects those neurons which are depolarized or active for long periods of time, typical of neurons at the focus of an epileptic seizure, as opposed to other antiepileptic drugs such as carbamazepine or lamotrigine which slow the recovery from inactivation and reduce the ability of neurons to fire action potentials. Lacosamide enhances the slow inactivation of voltage-gated sodium channels without affecting the fast inactivation of voltage-gated sodium channels. This inactivation prevents the channel from opening, helping end the action potential. Some side effects of using lacosamide may include nausea, vomiting, blurred vision, and dizziness.

Proteins
Glutamate receptor 1 (GRIA1, P42261); Glutamate receptor 2 (GRIA2, P42262); Glutamate [NMDA] receptor subunit epsilon-1 (GRIN2A, Q12879); Glutamate [NMDA] receptor subunit zeta-1 (GRIN1, Q05586); Glutamate [NMDA] receptor subunit epsilon-3 (GRIN2C, Q14957); Glutamate [NMDA] receptor subunit epsilon-2 (GRIN2B, Q13224); Glutamate [NMDA] receptor subunit epsilon-4 (GRIN2D, O15399); Glutamate [NMDA] receptor subunit 3A (GRIN3A, Q8TCU5); Glutamate [NMDA] receptor subunit 3B (GRIN3B, O60391); Sodium channel subunit beta-1 (SCN1B, Q07699); Potassium voltage-gated channel subfamily D member 2 (KCND2, Q9NZV8); Kv channel-interacting protein 2 (KCNIP2, Q9NS61); Voltage-dependent P/Q-type calcium channel subunit alpha-1A (CACNA1A, O00555); Voltage-dependent L-type calcium channel subunit beta-1 (CACNB1, Q02641); Voltage-dependent calcium channel subunit alpha-2/delta-2 (CACNA2D2, Q9NY47); Voltage-dependent T-type calcium channel subunit alpha-1H (CACNA1H, O95180); Voltage-dependent T-type calcium channel subunit alpha-1G (CACNA1G, O43497); Sodium channel protein type 10 subunit alpha (SCN10A, Q9Y5Y9)

Compounds and other labels in the diagram
Calcium; Inhibition; Potassium; Sodium

References
PMID 29126136, PMID 25616473, PMID 9843794, PMID 10470851, PMID 10551270, PMID 11287421, PMID 10676964, PMID 11263977, PMID 9839820, PMID 16641997, PMID 21248752, PMID 7851891, PMID 19710327, PMID 29992740